Reaction: (2E,6E)-farnesyl-diphosphate diphosphate-lyase (cyclizing, (-)-alpha-isocomene-forming)
KEGG reaction R10272

Equation:
trans,trans-Farnesyl diphosphate <=> (-)-alpha-Isocomene + Diphosphate

Compounds:
Diphosphate (C00013, H4P2O7)
trans,trans-Farnesyl diphosphate (C00448, C15H28O7P2)
(-)-alpha-Isocomene (C20477, C15H24)

Substrate-product pairs:
trans,trans-Farnesyl diphosphate / (-)-alpha-Isocomene (RC03101)

Enzymes:
alpha-isocomene synthase (EC 4.2.3.136)

Cross-references:
RHEA: 34702
